Pathway: L-methionine biosynthesis via salvage pathway
Organism: Haemophilus influenzae (strain ATCC 51907 / DSM 11121 / KW20 / Rd)

Class: Amino-acid biosynthesis

Sub-pathway: S-methyl-5-thio-alpha-D-ribose 1-phosphate from S-methyl-5'-thioadenosine (hydrolase route)
Step 1 of 2: 5'-methylthioadenosine/S-adenosylhomocysteine nucleosidase, gene mtnN (HI_1216), UniProt P45113, EC 3.2.2.9
  S-adenosyl-L-homocysteine + H2O = S-(5-deoxy-D-ribos-5-yl)-L-homocysteine + adenine [RHEA:17805]
  S-methyl-5'-thioadenosine + H2O = 5-(methylsulfanyl)-D-ribose + adenine [RHEA:13617]
  5'-deoxyadenosine + H2O => 5-deoxy-D-ribose + adenine [RHEA:29859]
  Evidence for the pathway: by sequence model
